Regulon: SRD1 regulon
Species: Saccharomyces cerevisiae S288c
Database: YEASTRACT+
Systematic name: YCR018C
Product: Srd1p
Targets: 57 genes: 57 with DNA binding evidence, 0 with expression evidence, 0 with both
Sign: positive means that the factor raises the gene's expression

Chip-on-chip (direct evidence; Harbison 2004, PMID 15343339). Strain S288c. Condition: YPD medium; mid-log phase. Genes bound (7):
POP7, PEX32, MNN10, IGD1, YLL032C, VIK1, YPL251W

Chip-on-chip (direct evidence; Lee 2002, PMID 12399584). Strain S288c. Condition: YPD medium; mid-log phase. Genes bound (53):
MMS4, POP7, RIM1, OCA4, GLE1, NUS1, POL3, RPL31A, YDR042C, PEX5, MRX10, IRC3, PRP3, KRE2, NPR2, ISD11, GUS1, YGL218W, CLG1, HOS2, MRPS35, PSD2, MRPL9, SLH1, ECM29,
CFD1, BFA1, COY1, OCT1, PSG1, RHO4, RIX7, YLL032C, YPT6, UTP21, RIF2, PML39, EPO1, YMR187C, PET111, TRM732, SPO1, PYP1, DNL4, MNE1, VIK1, TFB2, PMA2, NOT5, SWD1,
GAL1, SCO2, YNCJ0001C
